Automatic matches of the figure's words to Homo sapiens gene names (unchecked): ULK1, MTOR, PTEN

Caption: Medicinal plants and bioactive compounds that activate autophagy. The phosphatidylinositol-3-kinase (PI3K)/Akt and the mammalian target of rapamycin (mTOR) (PI3K/Akt/mTOR) pathway is a negative modulator of the Unc-51-like kinase 1 (ULK-1) complex. Activation of phosphoinositide 3-kinase (PI3K) and ULK-1 complex is required for initiation. Light chain 3-I (LC3-I) is cleaved to light chain3-II (LC3-II) to drive the elongation phase. This is followed by maturation to form the autophagosomes. Phosphatase and tensin homolog (PTEN) is a negative modulator of the PI3K/Akt/mTOR pathway, and microRNA-21 (miR-21) inhibits PTEN. Ursolic acid activates autophagy through inhibition of miR-21, thus allowing PTEN to inhibit PI3K/Akt/mTOR pathway, leading to activation of the ULK-1 complex. In addition, ursolic acid activates the PI3K complex. Therefore, ursolic acid is involved in the initiation phase of autophagy. Astragalus mongholicus and genistein inhibit mTOR, leading to activation of ULK-1. Ursolic acid and Vinga angularis drive the formation of LC3-II and the elongation phase.
Paper: Molecular Mechanistic Pathways Targeted by Natural Antioxidants in the Prevention and Treatment of Chronic Kidney Disease. Mohamed Mohany, et al. Antioxidants (Basel). 2022 Jan;11(1):15. PMC8772744, F2
Pathway figure: Molecular Mechanistic Pathways Targeted by Natural Antioxidants in the Prevention and Treatment of Chronic Kidney Disease
